(S)-3-Sulfolactate (cpd08338) in ModelSEED biochemistry

formula C3H4O6S, charge -2, mass 168.0; SMILES O=C([O-])[C@H](O)CS(=O)(=O)[O-]; InChIKey CQQGIWJSICOUON-UWTATZPHSA-L

Synonyms: (2S)-2-hydroxy-3-sulfopropanoate; (2S)-3-sulfolactate; (2S)-2-hydroxy-3-sulfonatopropanoate; (2S)-3-Sulfolactate; (S)-3-sulfolactic acid; (S)-sulfolactate; (S)-2-hydroxy-3-sulfonatopropanoate; (S)-3-sulfonatolactate

KEGG C11499; MetaCyc CPD-11799; ChEBI 61289; BiGG sl__L

Formed in:
- H2O + NAD-P-OR-NOP + (2S)-2-hydroxy-3-oxopropane 1-sulfonate <=> 2 H+ + (S)-3-Sulfolactate + NADH-P-OR-NOP (rxn41653, EC 1.2.1.97)
- H2O + NADP + (2S)-2-hydroxy-3-oxopropane 1-sulfonate => NADPH + 2 H+ + (S)-3-Sulfolactate (rxn52531)
- H2O + NAD + (2S)-2-hydroxy-3-oxopropane 1-sulfonate => NADH + 2 H+ + (S)-3-Sulfolactate (rxn52532)
- (S)-3-Sulfolactate [inside] <=> (S)-3-Sulfolactate [outside] (rxn59367)
Consumed in:
- NAD + (S)-3-Sulfolactate <=> NADH + H+ + 3-Sulfopyruvate (rxn03963, EC 1.1.1.272, 1.1.1.310)
- NADP + (S)-3-Sulfolactate <=> NADPH + H+ + 3-Sulfopyruvate (rxn03964, EC 1.1.1.272)
- (S)-3-Sulfolactate => Pyruvate + Sulfite (rxn15695, EC 4.4.1.24)